# zuc, zucchini (Drosophila melanogaster)

Lipid-related gene in the LIPID MAPS Proteome Database (LMP009043). Gene ID 34609. UniProt Q9VKD7.

Synonyms: CG12314; Dmel\CG12314; Zuc; ZUC
Alternate names: CG12314-PA; zuc-PA; zucchini
Map Location: 33B5-33F2
EC Number: 3.1.4.-
Disruption Phenotype: Defects in mid oogenesis. Females are viable but produce eggs with a range of dorso-ventral patterning defects. Flies lay few eggs, all of which are completely ventralized and often collapsed. Effects are due to defects in piRNA biogenesis and derepression of retrotransposons. Defects are not only present in germ cells but also in somatic cells of the ovary. {ECO:0000269 PubMed:17543859}.
Function: Cardiolipin hydrolase present at the mitochondrial outer membrane required for piRNA metabolic process. Acts by catalyzing the hydrolysis of cardiolipin (diphosphatidylglycerol) to form phosphatidate (phosphatidic acid or PA) at the mitochondrial outer membrane surface, promoting the piRNA metabolic process. Plays a key role in primary biogenesis of piRNAs and is required during oogenesis to repress transposable elements and prevent their mobilization. piRNAs mediate the repression of transposable elements during meiosis by forming complexes composed of piRNAs and Piwi proteins and govern the methylation and subsequent repression of transposons. Involved in trans-silencing effect (TSE), a homology-dependent repression mechanism by which a P- transgene inserted in subtelomeric heterochromatin via its role in piRNA biogenesis. {ECO:0000269 PubMed:17543859, ECO:0000269 PubMed:19812547, ECO:0000269 PubMed:20559422, ECO:0000269 PubMed:20818334, ECO:0000269 PubMed:20966047, ECO:0000269 PubMed:20966049, ECO:0000269 PubMed:21397848}.
Similarity: Belongs to the phospholipase D family. MitoPLD/Zucchini subfamily. {ECO:0000305}.
Similarity: Contains 1 PLD phosphodiesterase domain. {ECO:0000305}.
Subcellular Location: Mitochondrion outer membrane {ECO:0000269 PubMed:20966047, ECO:0000269 PubMed:21397848}; Single-pass membrane protein {ECO:0000269 PubMed:20966047, ECO:0000269 PubMed:21397848}. Note=Was initially reported to localize to the meiotic nuage, also named P granule (PubMed:17543859). However, it was later shown that the EGFP tag at N-terminus used in initial experiments interfered with mitochondrial localization (PubMed:21397848 and PubMed:20966047). {ECO:0000269 PubMed:17543859}.
Subunit: Homodimer. {ECO:0000250}.
Reactome pathways: Glycerophospholipid biosynthesis; Metabolism of lipids and lipoproteins; Phospholipid metabolism; Synthesis of PG
GO function: cardiolipin hydrolase activity (IDA)
GO process: dorsal appendage formation (IMP); gene silencing by RNA (IMP); karyosome formation (IMP); lipid catabolic process (IEA); meiotic nuclear division (IEA); oogenesis (IMP); piRNA metabolic process (IMP)
GO component: integral component of membrane (IEA); mitochondrial outer membrane (IEA); mitochondrion (IDA); P granule (IDA)
Domains: Phospholipase D-like domain